(3R)-3-hydroxydodecanoyl-CoA (cpd32867) in ModelSEED biochemistry

formula C33H54N7O18P3S, charge -4, mass 961.807; SMILES CCCCCCCCC[C@@H](O)CC(=O)SCCNC(=O)CCNC(=O)[C@H](O)C(C)(C)COP(=O)([O-])OP(=O)([O-])OC[C@H]1O[C@@H](n2cnc3c(N)ncnc32)[C@H](O)[C@@H]1OP(=O)([O-])[O-]; InChIKey IJFLXRCJWPKGKJ-IGYWURMESA-J

Synonyms: (R)-3-hydroxydodecanoyl-CoA; (R)-3-hydroxydodecanoyl-CoA(4-); (R)-3-hydroxydodecanoyl-coenzyme A(4-); (R)-3-hydroxylauroyl-CoA; (R)-3-hydroxylauroyl-coenzyme A(4-); 3'-phosphonatoadenosine 5'-{3-[(3R)-3-hydroxy-4-({3-[(2-{[(3R)-3-hydroxydodecanoyl]sulfanyl}ethyl)amino]-3-oxopropyl}amino)-2,2-dimethyl-4-oxobutyl] diphosphate}; D-3-hydroxydodecanoyl-CoA

MetaCyc CPD-14918; ChEBI 74276

Consumed in:
- (3R)-3-hydroxydodecanoyl-CoA <=> H2O + (2E)-Dodecenoyl-CoA (rxn51844)
- NADP + (3R)-3-hydroxydodecanoyl-CoA <=> NADPH + H+ + 3-Oxododecanoyl-CoA (rxn52165)